TPM3: innate immunity interactions
Curated in InnateDB. Organism: Homo sapiens.

- RNF2 (RING1B) physically associates with TPM3 (physical association). anti bait coimmunoprecipitation, epithelial cell, prostate gland, PMID 24457600